(Gal)3 (Glc)1 (GlcNAc)1 (Cer)1
KEGG glycan G00992

[Properties]
Mass: 851.8 (Cer)
Composition: (Gal)3 (Glc)1 (GlcNAc)1 (Cer)1

[Cross-references]
CCSD
:
741
8600
8764
11348
14431
29764
GlyTouCan:
G70213NR
JCGGDB:
JCGG-STR008984
